Organism: Homo sapiens

Regulation collected from pathway and interaction resources:
- MARK4 (MAP/microtubule affinity-regulating kinase 4) acts on [this gene product] [PhosphoPoint, SPIKE; PMID 16189514]
- NUMA1 (Nuclear mitotic apparatus protein 1) activates [this gene product] [SIGNOR; PMID 11956313]
- PLK1 (Serine/threonine-protein kinase PLK1) acts on [this gene product] [PhosphoPoint, SPIKE; PMID 16189514]
- TTBK1 (Tau-tubulin kinase 1) acts on [this gene product] [HPRD, PhosphoPoint, PhosphoSite, iPTMnet; PMID 7556643]
- Signalling regulators without a cited paper, each acts on [this gene product]: CHUK, IKBKB, IKBKE, MAP3K10, MAP3K14, MAP3K3, MAP3K7, MAP3K8, RIPK1, RIPK2, RIPK3, TAOK2, TBK1 [PhosphoPoint]
- Small molecules without a cited paper, each acts on [this gene product]: 10629256, 11354606, 13342, 138911098, 148124, 249332, 36314, 41867, 5311, 5311497, 5978, 6445540, 9854073 [CancerDrugsDB]
- Phosphorylation at Ser275 by TTBK1 [HPRD, KEA; PMID 7556643]
- Binding partners, no direction known: JUN [HINT, IntAct; PMID 25609649, 32814053]; TK1 [Lit-BM-17, SPIKE; PMID 16169070, 21900206]

Intercellular roles and location: ecm, intracellular

Target: TUBB2A
Identifier: Q13885
Protein name: Tubulin beta-2A chain